Type: protein
Organism: Homo sapiens

Targets:
[this protein] up-regulates the activity of ACD by phosphorylation at Ser169. PMID 27396482
[this protein] up-regulates the activity of EML4 by phosphorylation at Ser144. PMID 31409757
[this protein] up-regulates the activity of FOXJ2 by phosphorylation at Thr23, Ser254. PMID 27899381
[this protein] up-regulates the activity of HSPA1A by phosphorylation at Thr66. PMID 30108182
[this protein] up-regulates the activity of KIF11 by phosphorylation at Ser1033. PMID 19001501
[this protein] up-regulates the activity of PSMD2 by phosphorylation at Ser361. PMID 31843888
[this protein] up-regulates the activity of RPS6KB1 by phosphorylation at Ser53, Ser403. PMID 12023960
[this protein] up-regulates the activity of SGK1 by phosphorylation at Ser422, Ser377. PMID 12023960
[this protein] up-regulates the activity of STAT3 by phosphorylation at Tyr705, Ser727. PMID 20595392
[this protein] down-regulates the activity of BSG by phosphorylation at Ser368. PMID 31016558
[this protein] down-regulates the activity of EML4 by phosphorylation at Ser146. PMID 31409757
[this protein] down-regulates the activity of KIF20A by phosphorylation at Ser244. PMID 28630147
[this protein] down-regulates the activity of NUP98 by phosphorylation at Ser608, Ser839. PMID 21335236

Regulator: NEK6
Identifier: Q9HC98
Protein name: Serine/threonine-protein kinase Nek6